1,2-Dimethylhydrazine (part 19 of 21)
Mus musculus, Comparative Toxicogenomics Database, MeSH D019813

- Folic Acid inhibits the reaction [1,2-Dimethylhydrazine results in decreased expression of TMEM30A mRNA] (PMID 22206623)
- [1,2-Dimethylhydrazine co-treated with Folic Acid] results in decreased expression of TMEM42 mRNA (PMID 22206623)
- [1,2-Dimethylhydrazine co-treated with Folic Acid] results in decreased expression of TMEM43 mRNA (PMID 22206623)
- [1,2-Dimethylhydrazine co-treated with Folic Acid] results in decreased expression of TMEM45B mRNA (PMID 22206623)
- [1,2-Dimethylhydrazine co-treated with Folic Acid] results in decreased expression of TMEM50A mRNA (PMID 22206623)
- [1,2-Dimethylhydrazine co-treated with Folic Acid] results in decreased expression of TMEM51 mRNA (PMID 22206623)
- [1,2-Dimethylhydrazine co-treated with Folic Acid] results in decreased expression of TMEM53 mRNA (PMID 22206623)
- [1,2-Dimethylhydrazine co-treated with Folic Acid] results in decreased expression of TMEM54 mRNA (PMID 22206623)
- [1,2-Dimethylhydrazine co-treated with Folic Acid] results in decreased expression of TMEM59 mRNA (PMID 22206623)
- [1,2-Dimethylhydrazine co-treated with Folic Acid] results in decreased expression of TMEM60 mRNA (PMID 22206623)
- [1,2-Dimethylhydrazine co-treated with Folic Acid] results in decreased expression of TMEM63A mRNA (PMID 22206623)
- [1,2-Dimethylhydrazine co-treated with Folic Acid] results in decreased expression of TMEM63B mRNA (PMID 22206623)
- [1,2-Dimethylhydrazine co-treated with Folic Acid] results in decreased expression of TMEM70 mRNA (PMID 22206623)
- [1,2-Dimethylhydrazine co-treated with Folic Acid] results in increased expression of TMEM80 mRNA (PMID 22206623)
- Folic Acid inhibits the reaction [1,2-Dimethylhydrazine results in increased expression of TMEM88 mRNA] (PMID 22206623)
- [1,2-Dimethylhydrazine co-treated with Folic Acid] results in decreased expression of TMEM9 mRNA (PMID 22206623)
- [1,2-Dimethylhydrazine co-treated with Folic Acid] results in decreased expression of TMEM97 mRNA (PMID 22206623)
- [1,2-Dimethylhydrazine co-treated with Folic Acid] results in decreased expression of TMEM98 mRNA (PMID 22206623)
- Folic Acid inhibits the reaction [1,2-Dimethylhydrazine results in decreased expression of TMLHE mRNA] (PMID 22206623)
- [1,2-Dimethylhydrazine co-treated with Folic Acid] results in decreased expression of TMPO mRNA (PMID 22206623)
- [1,2-Dimethylhydrazine co-treated with Folic Acid] results in decreased expression of TMPRSS4 mRNA (PMID 22206623)
- [1,2-Dimethylhydrazine co-treated with Folic Acid] results in decreased expression of TMTC3 mRNA (PMID 22206623)
- [1,2-Dimethylhydrazine co-treated with Folic Acid] results in decreased expression of TMX2 mRNA (PMID 22206623)
- [1,2-Dimethylhydrazine co-treated with Folic Acid] results in increased expression of TNFAIP1 mRNA (PMID 22206623)
- [1,2-Dimethylhydrazine co-treated with Folic Acid] results in decreased expression of TNFAIP8 mRNA (PMID 22206623)
- [1,2-Dimethylhydrazine co-treated with Folic Acid] results in decreased expression of TNFAIP8L1 mRNA (PMID 22206623)
- [1,2-Dimethylhydrazine co-treated with Folic Acid] results in decreased expression of TNFRSF11A mRNA (PMID 22206623)
- Folic Acid inhibits the reaction [1,2-Dimethylhydrazine results in increased expression of TNFRSF11B mRNA] (PMID 22206623)
- Folic Acid inhibits the reaction [1,2-Dimethylhydrazine results in increased expression of TNFRSF12A mRNA] (PMID 22206623)
- [1,2-Dimethylhydrazine co-treated with Folic Acid] results in decreased expression of TNFRSF1A mRNA (PMID 22206623)
- [1,2-Dimethylhydrazine co-treated with Folic Acid] results in decreased expression of TNFRSF21 mRNA (PMID 22206623)
- [1,2-Dimethylhydrazine co-treated with Folic Acid] results in increased expression of TNFRSF25 mRNA (PMID 22206623)
- [1,2-Dimethylhydrazine co-treated with Folic Acid] results in decreased expression of TNFSFM13 mRNA (PMID 22206623)
- Folic Acid inhibits the reaction [1,2-Dimethylhydrazine results in increased expression of TNK1 mRNA] (PMID 22206623)
- [1,2-Dimethylhydrazine co-treated with Folic Acid] results in decreased expression of TNPO1 mRNA (PMID 22206623)
- [1,2-Dimethylhydrazine co-treated with Folic Acid] results in increased expression of TNPO3 mRNA (PMID 22206623)
- [1,2-Dimethylhydrazine co-treated with Folic Acid] results in increased expression of TNS1 mRNA (PMID 22206623)
- [1,2-Dimethylhydrazine co-treated with Folic Acid] results in decreased expression of TOM1L1 mRNA (PMID 22206623)
- [1,2-Dimethylhydrazine co-treated with Folic Acid] results in decreased expression of TOMM20 mRNA (PMID 22206623)
- [1,2-Dimethylhydrazine co-treated with Folic Acid] results in increased expression of TOMM34 mRNA (PMID 22206623)
- [1,2-Dimethylhydrazine co-treated with Folic Acid] results in decreased expression of TOMM40L mRNA (PMID 22206623)
- [1,2-Dimethylhydrazine co-treated with Folic Acid] results in decreased expression of TOMM7 mRNA (PMID 22206623)
- [1,2-Dimethylhydrazine co-treated with Folic Acid] results in decreased expression of TOMM70A mRNA (PMID 22206623)
- [1,2-Dimethylhydrazine co-treated with Folic Acid] results in decreased expression of TONSL mRNA (PMID 22206623)
- [1,2-Dimethylhydrazine co-treated with Folic Acid] results in decreased expression of TOP1MT mRNA (PMID 22206623)
- [1,2-Dimethylhydrazine co-treated with Folic Acid] results in decreased expression of TOP2B mRNA (PMID 22206623)
- [1,2-Dimethylhydrazine co-treated with Folic Acid] results in decreased expression of TOP3B mRNA (PMID 22206623)
- [1,2-Dimethylhydrazine co-treated with Folic Acid] results in decreased expression of TOPBP1 mRNA (PMID 22206623)
- [1,2-Dimethylhydrazine co-treated with Folic Acid] results in decreased expression of TOR1A mRNA (PMID 22206623)
- [1,2-Dimethylhydrazine co-treated with Folic Acid] results in decreased expression of TOR1AIP1 mRNA (PMID 22206623)
- [1,2-Dimethylhydrazine co-treated with Folic Acid] results in decreased expression of TOR3A mRNA (PMID 22206623)
- Folic Acid inhibits the reaction [1,2-Dimethylhydrazine results in decreased expression of TOX mRNA] (PMID 22206623)
- Folic Acid inhibits the reaction [1,2-Dimethylhydrazine results in decreased expression of TPCN1 mRNA] (PMID 22206623)
- [1,2-Dimethylhydrazine co-treated with Folic Acid] results in decreased expression of TPD52 mRNA (PMID 22206623)
- [1,2-Dimethylhydrazine co-treated with Folic Acid] results in decreased expression of TPD52L2 mRNA (PMID 22206623)
- [1,2-Dimethylhydrazine co-treated with Folic Acid] results in decreased expression of TPGS2 mRNA (PMID 22206623)
- [1,2-Dimethylhydrazine co-treated with Folic Acid] results in decreased expression of TPI1 mRNA (PMID 22206623)
- [1,2-Dimethylhydrazine co-treated with Folic Acid] results in increased expression of TPM1 mRNA (PMID 22206623)
- Folic Acid inhibits the reaction [1,2-Dimethylhydrazine results in increased expression of TPM3 mRNA] (PMID 22206623)
- [1,2-Dimethylhydrazine co-treated with Folic Acid] results in decreased expression of TPM4 mRNA (PMID 22206623)
- [1,2-Dimethylhydrazine co-treated with Folic Acid] results in decreased expression of TPMT mRNA (PMID 22206623)
- [1,2-Dimethylhydrazine co-treated with Folic Acid] results in decreased expression of TPP1 mRNA (PMID 22206623)
- [1,2-Dimethylhydrazine co-treated with Folic Acid] results in decreased expression of TPP2 mRNA (PMID 22206623)
- [1,2-Dimethylhydrazine co-treated with Folic Acid] results in decreased expression of TPRA1 mRNA (PMID 22206623)
- Folic Acid inhibits the reaction [1,2-Dimethylhydrazine results in decreased expression of TPRG1L mRNA] (PMID 22206623)
- [1,2-Dimethylhydrazine co-treated with Folic Acid] results in decreased expression of TPRN mRNA (PMID 22206623)
- [1,2-Dimethylhydrazine co-treated with Folic Acid] results in decreased expression of TPST2 mRNA (PMID 22206623)
- [1,2-Dimethylhydrazine co-treated with Folic Acid] results in increased expression of TPT1 mRNA (PMID 22206623)
- [1,2-Dimethylhydrazine co-treated with Folic Acid] results in increased expression of TRA2A mRNA (PMID 22206623)
- Folic Acid inhibits the reaction [1,2-Dimethylhydrazine results in increased expression of TRABD mRNA] (PMID 22206623)
- [1,2-Dimethylhydrazine co-treated with Folic Acid] results in decreased expression of TRADD mRNA (PMID 22206623)
- [1,2-Dimethylhydrazine co-treated with Folic Acid] results in decreased expression of TRAF2 mRNA (PMID 22206623)
- [1,2-Dimethylhydrazine co-treated with Folic Acid] results in decreased expression of TRAF3 mRNA (PMID 22206623)
- [1,2-Dimethylhydrazine co-treated with Folic Acid] results in increased expression of TRAF5 mRNA (PMID 22206623)
- [1,2-Dimethylhydrazine co-treated with Folic Acid] results in increased expression of TRAF7 mRNA (PMID 22206623)
- Folic Acid inhibits the reaction [1,2-Dimethylhydrazine results in increased expression of TRAP1 mRNA] (PMID 22206623)
- [1,2-Dimethylhydrazine co-treated with Folic Acid] results in decreased expression of TRAPPC1 mRNA (PMID 22206623)
- [1,2-Dimethylhydrazine co-treated with Folic Acid] results in decreased expression of TRAPPC2L mRNA (PMID 22206623)
- Folic Acid inhibits the reaction [1,2-Dimethylhydrazine results in increased expression of TRAPPC3 mRNA] (PMID 22206623)
- [1,2-Dimethylhydrazine co-treated with Folic Acid] results in decreased expression of TRAPPC4 mRNA (PMID 22206623)
- [1,2-Dimethylhydrazine co-treated with Folic Acid] results in decreased expression of TRAPPC5 mRNA (PMID 22206623)
- [1,2-Dimethylhydrazine co-treated with Folic Acid] results in decreased expression of TRAPPC9 mRNA (PMID 22206623)
- [1,2-Dimethylhydrazine co-treated with Folic Acid] results in increased expression of TREX1 mRNA (PMID 22206623)
- [1,2-Dimethylhydrazine co-treated with Folic Acid] results in decreased expression of TRIAP1 mRNA (PMID 22206623)
- [1,2-Dimethylhydrazine co-treated with Folic Acid] results in decreased expression of TRIB1 mRNA (PMID 22206623)
- [1,2-Dimethylhydrazine co-treated with Folic Acid] results in decreased expression of TRIM24 mRNA (PMID 22206623)
- Folic Acid inhibits the reaction [1,2-Dimethylhydrazine results in decreased expression of TRIM25 mRNA] (PMID 22206623)
- Folic Acid inhibits the reaction [1,2-Dimethylhydrazine results in decreased expression of TRIM26 mRNA] (PMID 22206623)
- Folic Acid inhibits the reaction [1,2-Dimethylhydrazine results in increased expression of TRIM28 mRNA] (PMID 22206623)
- [1,2-Dimethylhydrazine co-treated with Folic Acid] results in decreased expression of TRIM3 mRNA (PMID 22206623)
- [1,2-Dimethylhydrazine co-treated with Folic Acid] results in decreased expression of TRIM31 mRNA (PMID 22206623)
- [1,2-Dimethylhydrazine co-treated with Folic Acid] results in increased expression of TRIM32 mRNA (PMID 22206623)
- [1,2-Dimethylhydrazine co-treated with Folic Acid] results in increased expression of TRIM44 mRNA (PMID 22206623)
- [1,2-Dimethylhydrazine co-treated with Folic Acid] results in decreased expression of TRIM68 mRNA (PMID 22206623)
- [1,2-Dimethylhydrazine co-treated with Folic Acid] results in decreased expression of TRIO mRNA (PMID 22206623)
- [1,2-Dimethylhydrazine co-treated with Folic Acid] results in increased expression of TRIP10 mRNA (PMID 22206623)
- [1,2-Dimethylhydrazine co-treated with Folic Acid] results in decreased expression of TRIP12 mRNA (PMID 22206623)
- [1,2-Dimethylhydrazine co-treated with Folic Acid] results in decreased expression of TRIQK mRNA (PMID 22206623)
- [1,2-Dimethylhydrazine co-treated with Folic Acid] results in decreased expression of TRIR mRNA (PMID 22206623)
- [1,2-Dimethylhydrazine co-treated with Folic Acid] results in decreased expression of TRMT1 mRNA (PMID 22206623)
- [1,2-Dimethylhydrazine co-treated with Folic Acid] results in decreased expression of TRMT2A mRNA (PMID 22206623)
- [1,2-Dimethylhydrazine co-treated with Folic Acid] results in decreased expression of TRNAU1AP mRNA (PMID 22206623)
- Folic Acid inhibits the reaction [1,2-Dimethylhydrazine results in increased expression of TRP53I11 mRNA] (PMID 22206623)
- [1,2-Dimethylhydrazine co-treated with Folic Acid] results in decreased expression of TRP53INP1 mRNA (PMID 22206623)
- [1,2-Dimethylhydrazine co-treated with Folic Acid] results in decreased expression of TRP53INP2 mRNA (PMID 22206623)
- [1,2-Dimethylhydrazine co-treated with Folic Acid] results in increased expression of TRPV2 mRNA (PMID 22206623)
- [1,2-Dimethylhydrazine co-treated with Folic Acid] results in decreased expression of TRUB2 mRNA (PMID 22206623)
- [1,2-Dimethylhydrazine co-treated with Folic Acid] results in increased expression of TSACC mRNA (PMID 22206623)
- [1,2-Dimethylhydrazine co-treated with Folic Acid] results in increased expression of TSC1 mRNA (PMID 22206623)
- [1,2-Dimethylhydrazine co-treated with Folic Acid] results in decreased expression of TSC22D1 mRNA (PMID 22206623)
- Folic Acid inhibits the reaction [1,2-Dimethylhydrazine results in increased expression of TSC22D4 mRNA] (PMID 22206623)
- Folic Acid inhibits the reaction [1,2-Dimethylhydrazine results in increased expression of TSEN15 mRNA] (PMID 22206623)
- [1,2-Dimethylhydrazine co-treated with Folic Acid] results in decreased expression of TSEN2 mRNA (PMID 22206623)
- [1,2-Dimethylhydrazine co-treated with Folic Acid] results in decreased expression of TSEN54 mRNA (PMID 22206623)
- Folic Acid inhibits the reaction [1,2-Dimethylhydrazine results in increased expression of TSFM mRNA] (PMID 22206623)
- [1,2-Dimethylhydrazine co-treated with Folic Acid] results in decreased expression of TSG101 mRNA (PMID 22206623)
- [1,2-Dimethylhydrazine co-treated with Folic Acid] results in increased expression of TSKS mRNA (PMID 22206623)
- [1,2-Dimethylhydrazine co-treated with Folic Acid] results in decreased expression of TSN mRNA (PMID 22206623)
- [1,2-Dimethylhydrazine co-treated with Folic Acid] results in increased expression of TSNAX mRNA (PMID 22206623)
- [1,2-Dimethylhydrazine co-treated with Folic Acid] results in decreased expression of TSPAN12 mRNA (PMID 22206623)
- [1,2-Dimethylhydrazine co-treated with Folic Acid] results in decreased expression of TSPAN13 mRNA (PMID 22206623)
- [1,2-Dimethylhydrazine co-treated with Folic Acid] results in decreased expression of TSPAN14 mRNA (PMID 22206623)
- [1,2-Dimethylhydrazine co-treated with Folic Acid] results in decreased expression of TSPAN17 mRNA (PMID 22206623)
- Folic Acid inhibits the reaction [1,2-Dimethylhydrazine results in decreased expression of TSPAN3 mRNA] (PMID 22206623)
- [1,2-Dimethylhydrazine co-treated with Folic Acid] results in decreased expression of TSPAN31 mRNA (PMID 22206623)
- [1,2-Dimethylhydrazine co-treated with Folic Acid] results in decreased expression of TSPAN6 mRNA (PMID 22206623)
- [1,2-Dimethylhydrazine co-treated with Folic Acid] results in decreased expression of TSPAN7 mRNA (PMID 22206623)
- [1,2-Dimethylhydrazine co-treated with Folic Acid] results in decreased expression of TSPAN8 mRNA (PMID 22206623)
- Folic Acid inhibits the reaction [1,2-Dimethylhydrazine results in increased expression of TSPO mRNA] (PMID 22206623)
- [1,2-Dimethylhydrazine co-treated with Folic Acid] results in decreased expression of TSPYL1 mRNA (PMID 22206623)
- Folic Acid inhibits the reaction [1,2-Dimethylhydrazine results in decreased expression of TSPYL2 mRNA] (PMID 22206623)
- Folic Acid inhibits the reaction [1,2-Dimethylhydrazine results in increased expression of TSPYL3 mRNA] (PMID 22206623)
- [1,2-Dimethylhydrazine co-treated with Folic Acid] results in increased expression of TSPYL4 mRNA (PMID 22206623)
- [1,2-Dimethylhydrazine co-treated with Folic Acid] results in decreased expression of TSSC4 mRNA (PMID 22206623)
- [1,2-Dimethylhydrazine co-treated with Folic Acid] results in decreased expression of TST mRNA (PMID 22206623)
- Folic Acid inhibits the reaction [1,2-Dimethylhydrazine results in decreased expression of TTBK2 mRNA] (PMID 22206623)
- [1,2-Dimethylhydrazine co-treated with Folic Acid] results in increased expression of TTC13 mRNA (PMID 22206623)
- [1,2-Dimethylhydrazine co-treated with Folic Acid] results in decreased expression of TTC3 mRNA (PMID 22206623)
- [1,2-Dimethylhydrazine co-treated with Folic Acid] results in decreased expression of TTC32 mRNA (PMID 22206623)
- [1,2-Dimethylhydrazine co-treated with Folic Acid] results in decreased expression of TTC33 mRNA (PMID 22206623)
- [1,2-Dimethylhydrazine co-treated with Folic Acid] results in decreased expression of TTC5 mRNA (PMID 22206623)
- [1,2-Dimethylhydrazine co-treated with Folic Acid] results in increased expression of TTC7 mRNA (PMID 22206623)
- [1,2-Dimethylhydrazine co-treated with Folic Acid] results in decreased expression of TTC9C mRNA (PMID 22206623)
- [1,2-Dimethylhydrazine co-treated with Folic Acid] results in decreased expression of TTF2 mRNA (PMID 22206623)
- [1,2-Dimethylhydrazine co-treated with Folic Acid] results in increased expression of TTI1 mRNA (PMID 22206623)
- [1,2-Dimethylhydrazine co-treated with Folic Acid] results in decreased expression of TTLL12 mRNA (PMID 22206623)
- [1,2-Dimethylhydrazine co-treated with Folic Acid] results in decreased expression of TTYH3 mRNA (PMID 22206623)
- Folic Acid inhibits the reaction [1,2-Dimethylhydrazine results in increased expression of TUBA4A mRNA] (PMID 22206623)
- Folic Acid inhibits the reaction [1,2-Dimethylhydrazine results in decreased expression of TUBB2B mRNA] (PMID 22206623)
- Folic Acid inhibits the reaction [1,2-Dimethylhydrazine results in increased expression of TUBB4A mRNA] (PMID 22206623)
- Folic Acid inhibits the reaction [1,2-Dimethylhydrazine results in increased expression of TUBB5 mRNA] (PMID 22206623)
- [1,2-Dimethylhydrazine co-treated with Folic Acid] results in decreased expression of TUBD1 mRNA (PMID 22206623)
- Folic Acid inhibits the reaction [1,2-Dimethylhydrazine results in increased expression of TUBG1 mRNA] (PMID 22206623)
- [1,2-Dimethylhydrazine co-treated with Folic Acid] results in decreased expression of TUFT1 mRNA (PMID 22206623)
- Folic Acid inhibits the reaction [1,2-Dimethylhydrazine results in decreased expression of TULP4 mRNA] (PMID 22206623)
- [1,2-Dimethylhydrazine co-treated with Folic Acid] results in decreased expression of TUSC1 mRNA (PMID 22206623)
- [1,2-Dimethylhydrazine co-treated with Folic Acid] results in decreased expression of TUSC2 mRNA (PMID 22206623)
- [1,2-Dimethylhydrazine co-treated with Folic Acid] results in decreased expression of TUSC3 mRNA (PMID 22206623)
- [1,2-Dimethylhydrazine co-treated with Folic Acid] results in increased expression of TUT7 mRNA (PMID 22206623)
- [1,2-Dimethylhydrazine co-treated with Folic Acid] results in increased expression of TWF1 mRNA (PMID 22206623)
- Folic Acid inhibits the reaction [1,2-Dimethylhydrazine results in increased expression of TWF2 mRNA] (PMID 22206623)
- [1,2-Dimethylhydrazine co-treated with Folic Acid] results in decreased expression of TWSG1 mRNA (PMID 22206623)
- [1,2-Dimethylhydrazine co-treated with Folic Acid] results in decreased expression of TXLNA mRNA (PMID 22206623)
- [1,2-Dimethylhydrazine co-treated with Folic Acid] results in decreased expression of TXN1 mRNA (PMID 22206623)
- [1,2-Dimethylhydrazine co-treated with Folic Acid] results in decreased expression of TXNDC11 mRNA (PMID 22206623)
- [1,2-Dimethylhydrazine co-treated with Folic Acid] results in decreased expression of TXNDC12 mRNA (PMID 22206623)
- [1,2-Dimethylhydrazine co-treated with Folic Acid] results in decreased expression of TXNDC15 mRNA (PMID 22206623)
- Folic Acid inhibits the reaction [1,2-Dimethylhydrazine results in decreased expression of TXNDC16 mRNA] (PMID 22206623)
- [1,2-Dimethylhydrazine co-treated with Folic Acid] results in decreased expression of TXNDC17 mRNA (PMID 22206623)
- Folic Acid inhibits the reaction [1,2-Dimethylhydrazine results in increased expression of TXNDC5 mRNA] (PMID 22206623)
- Folic Acid inhibits the reaction [1,2-Dimethylhydrazine results in increased expression of TXNL4A mRNA] (PMID 22206623)
- [1,2-Dimethylhydrazine co-treated with Folic Acid] results in decreased expression of TXNRD1 mRNA (PMID 22206623)
- [1,2-Dimethylhydrazine co-treated with Folic Acid] results in decreased expression of TYMP mRNA (PMID 22206623)
- [1,2-Dimethylhydrazine co-treated with Folic Acid] results in decreased expression of TYSND1 mRNA (PMID 22206623)
- [1,2-Dimethylhydrazine co-treated with Folic Acid] results in decreased expression of U2AF1L4 mRNA (PMID 22206623)
- [1,2-Dimethylhydrazine co-treated with Folic Acid] results in increased expression of UACA mRNA (PMID 22206623)
- [1,2-Dimethylhydrazine co-treated with Folic Acid] results in decreased expression of UAP1 mRNA (PMID 22206623)
- [1,2-Dimethylhydrazine co-treated with Folic Acid] results in decreased expression of UAP1L1 mRNA (PMID 22206623)
- [1,2-Dimethylhydrazine co-treated with Folic Acid] results in decreased expression of UBA2 mRNA (PMID 22206623)
- Folic Acid inhibits the reaction [1,2-Dimethylhydrazine results in increased expression of UBA5 mRNA] (PMID 22206623)
- [1,2-Dimethylhydrazine co-treated with Folic Acid] results in decreased expression of UBALD1 mRNA (PMID 22206623)
- [1,2-Dimethylhydrazine co-treated with Folic Acid] results in increased expression of UBAP2L mRNA (PMID 22206623)
- [1,2-Dimethylhydrazine co-treated with Folic Acid] results in decreased expression of UBB mRNA (PMID 22206623)
- Folic Acid inhibits the reaction [1,2-Dimethylhydrazine results in increased expression of UBC mRNA] (PMID 22206623)
- [1,2-Dimethylhydrazine co-treated with Folic Acid] results in decreased expression of UBD mRNA (PMID 22206623)
- [1,2-Dimethylhydrazine co-treated with Folic Acid] results in decreased expression of UBE2A mRNA (PMID 22206623)
- Folic Acid inhibits the reaction [1,2-Dimethylhydrazine results in increased expression of UBE2C mRNA] (PMID 22206623)
- [1,2-Dimethylhydrazine co-treated with Folic Acid] results in decreased expression of UBE2D2A mRNA (PMID 22206623)
- [1,2-Dimethylhydrazine co-treated with Folic Acid] results in decreased expression of UBE2D3 mRNA (PMID 22206623)
- [1,2-Dimethylhydrazine co-treated with Folic Acid] results in decreased expression of UBE2D-PS mRNA (PMID 22206623)
- [1,2-Dimethylhydrazine co-treated with Folic Acid] results in decreased expression of UBE2E1 mRNA (PMID 22206623)
- [1,2-Dimethylhydrazine co-treated with Folic Acid] results in decreased expression of UBE2E2 mRNA (PMID 22206623)
- [1,2-Dimethylhydrazine co-treated with Folic Acid] results in decreased expression of UBE2E3 mRNA (PMID 22206623)
- Folic Acid inhibits the reaction [1,2-Dimethylhydrazine results in increased expression of UBE2F mRNA] (PMID 22206623)
- [1,2-Dimethylhydrazine co-treated with Folic Acid] results in decreased expression of UBE2G1 mRNA (PMID 22206623)
- [1,2-Dimethylhydrazine co-treated with Folic Acid] results in decreased expression of UBE2J1 mRNA (PMID 22206623)
- [1,2-Dimethylhydrazine co-treated with Folic Acid] results in increased expression of UBE2J2 mRNA (PMID 22206623)
- [1,2-Dimethylhydrazine co-treated with Folic Acid] results in decreased expression of UBE2K mRNA (PMID 22206623)
- Folic Acid inhibits the reaction [1,2-Dimethylhydrazine results in increased expression of UBE2M mRNA] (PMID 22206623)
- Folic Acid inhibits the reaction [1,2-Dimethylhydrazine results in increased expression of UBE2N mRNA] (PMID 22206623)
- [1,2-Dimethylhydrazine co-treated with Folic Acid] results in increased expression of UBE2O mRNA (PMID 22206623)
- [1,2-Dimethylhydrazine co-treated with Folic Acid] results in decreased expression of UBE2Q1 mRNA (PMID 22206623)
- Folic Acid inhibits the reaction [1,2-Dimethylhydrazine results in increased expression of UBE2S mRNA] (PMID 22206623)
- [1,2-Dimethylhydrazine co-treated with Folic Acid] results in decreased expression of UBE3B mRNA (PMID 22206623)
- [1,2-Dimethylhydrazine co-treated with Folic Acid] results in increased expression of UBE4B mRNA (PMID 22206623)
- [1,2-Dimethylhydrazine co-treated with Folic Acid] results in decreased expression of UBFD1 mRNA (PMID 22206623)
- [1,2-Dimethylhydrazine co-treated with Folic Acid] results in decreased expression of UBIAD1 mRNA (PMID 22206623)
- [1,2-Dimethylhydrazine co-treated with Folic Acid] results in decreased expression of UBL3 mRNA (PMID 22206623)
- [1,2-Dimethylhydrazine co-treated with Folic Acid] results in decreased expression of UBL4A mRNA (PMID 22206623)
- Folic Acid inhibits the reaction [1,2-Dimethylhydrazine results in decreased expression of UBL5 mRNA] (PMID 22206623)
- [1,2-Dimethylhydrazine co-treated with Folic Acid] results in decreased expression of UBLCP1 mRNA (PMID 22206623)
- [1,2-Dimethylhydrazine co-treated with Folic Acid] results in decreased expression of UBN2 mRNA (PMID 22206623)
- [1,2-Dimethylhydrazine co-treated with Folic Acid] results in decreased expression of UBOX5 mRNA (PMID 22206623)
- [1,2-Dimethylhydrazine co-treated with Folic Acid] results in decreased expression of UBQLN2 mRNA (PMID 22206623)
- [1,2-Dimethylhydrazine co-treated with Folic Acid] results in decreased expression of UBR3 mRNA (PMID 22206623)
- [1,2-Dimethylhydrazine co-treated with Folic Acid] results in increased expression of UBR5 mRNA (PMID 22206623)
- [1,2-Dimethylhydrazine co-treated with Folic Acid] results in increased expression of UBR7 mRNA (PMID 22206623)
- Folic Acid inhibits the reaction [1,2-Dimethylhydrazine results in increased expression of UBTF mRNA] (PMID 22206623)
- [1,2-Dimethylhydrazine co-treated with Folic Acid] results in decreased expression of UBXN1 mRNA (PMID 22206623)
- Folic Acid inhibits the reaction [1,2-Dimethylhydrazine results in decreased expression of UBXN2B mRNA] (PMID 22206623)
- [1,2-Dimethylhydrazine co-treated with Folic Acid] results in decreased expression of UCHL5 mRNA (PMID 22206623)
- [1,2-Dimethylhydrazine co-treated with Folic Acid] results in increased expression of UCK1 mRNA (PMID 22206623)
- Folic Acid inhibits the reaction [1,2-Dimethylhydrazine results in increased expression of UCK2 mRNA] (PMID 22206623)
- [1,2-Dimethylhydrazine co-treated with Folic Acid] results in decreased expression of UFL1 mRNA (PMID 22206623)
- [1,2-Dimethylhydrazine co-treated with Folic Acid] results in decreased expression of UFM1 mRNA (PMID 22206623)
- [1,2-Dimethylhydrazine co-treated with Folic Acid] results in decreased expression of UFSP1 mRNA (PMID 22206623)
- [1,2-Dimethylhydrazine co-treated with Folic Acid] results in decreased expression of UFSP2 mRNA (PMID 22206623)
- [1,2-Dimethylhydrazine co-treated with Folic Acid] results in decreased expression of UGDH mRNA (PMID 22206623)
- [1,2-Dimethylhydrazine co-treated with Folic Acid] results in decreased expression of UGP2 mRNA (PMID 22206623)
- [1,2-Dimethylhydrazine co-treated with Folic Acid] results in decreased expression of UHRF2 mRNA (PMID 22206623)
- [1,2-Dimethylhydrazine co-treated with Folic Acid] results in increased expression of ULK1 mRNA (PMID 22206623)
- [1,2-Dimethylhydrazine co-treated with Folic Acid] results in decreased expression of UMPS mRNA (PMID 22206623)
- [1,2-Dimethylhydrazine co-treated with Folic Acid] results in decreased expression of UNC50 mRNA (PMID 22206623)
- Folic Acid inhibits the reaction [1,2-Dimethylhydrazine results in decreased expression of UNG mRNA] (PMID 22206623)
- [1,2-Dimethylhydrazine co-treated with Folic Acid] results in decreased expression of UPF1 mRNA (PMID 22206623)
- Folic Acid inhibits the reaction [1,2-Dimethylhydrazine results in decreased expression of UPK1A mRNA] (PMID 22206623)
- [1,2-Dimethylhydrazine co-treated with Folic Acid] results in decreased expression of UQCC1 mRNA (PMID 22206623)
- [1,2-Dimethylhydrazine co-treated with Folic Acid] results in decreased expression of UQCC2 mRNA (PMID 22206623)
- [1,2-Dimethylhydrazine co-treated with Folic Acid] results in decreased expression of UQCC3 mRNA (PMID 22206623)
- [1,2-Dimethylhydrazine co-treated with Folic Acid] results in decreased expression of UQCR10 mRNA (PMID 22206623)
- [1,2-Dimethylhydrazine co-treated with Folic Acid] results in decreased expression of UQCR11 mRNA (PMID 22206623)
- [1,2-Dimethylhydrazine co-treated with Folic Acid] results in decreased expression of UQCRB mRNA (PMID 22206623)
- [1,2-Dimethylhydrazine co-treated with Folic Acid] results in decreased expression of UQCRC1 mRNA (PMID 22206623)
- [1,2-Dimethylhydrazine co-treated with Folic Acid] results in decreased expression of UQCRC2 mRNA (PMID 22206623)
- [1,2-Dimethylhydrazine co-treated with Folic Acid] results in decreased expression of UQCRFS1 mRNA (PMID 22206623)
- [1,2-Dimethylhydrazine co-treated with Folic Acid] results in decreased expression of UQCRH mRNA (PMID 22206623)
- [1,2-Dimethylhydrazine co-treated with Folic Acid] results in decreased expression of UQCRQ mRNA (PMID 22206623)
- [1,2-Dimethylhydrazine co-treated with Folic Acid] results in decreased expression of URAH mRNA (PMID 22206623)
- [1,2-Dimethylhydrazine co-treated with Folic Acid] results in decreased expression of URGCP mRNA (PMID 22206623)
- [1,2-Dimethylhydrazine co-treated with Folic Acid] results in decreased expression of UROD mRNA (PMID 22206623)
- Folic Acid inhibits the reaction [1,2-Dimethylhydrazine results in increased expression of USO1 mRNA] (PMID 22206623)
- [1,2-Dimethylhydrazine co-treated with Folic Acid] results in decreased expression of USP1 mRNA (PMID 22206623)
- [1,2-Dimethylhydrazine co-treated with Folic Acid] results in decreased expression of USP10 mRNA (PMID 22206623)
- [1,2-Dimethylhydrazine co-treated with Folic Acid] results in increased expression of USP11 mRNA (PMID 22206623)
- [1,2-Dimethylhydrazine co-treated with Folic Acid] results in increased expression of USP12 mRNA (PMID 22206623)
- [1,2-Dimethylhydrazine co-treated with Folic Acid] results in decreased expression of USP14 mRNA (PMID 22206623)
- [1,2-Dimethylhydrazine co-treated with Folic Acid] results in decreased expression of USP15 mRNA (PMID 22206623)
